EC 3.3.2 (BRENDA)
MetaCyc pathways: 9-lipoxygenase and 9-allene oxide synthase pathway; acinetobactin biosynthesis; aspirin triggered resolvin D biosynthesis; cutin biosynthesis; docosahexaenoate metabolites biosynthesis; dolabralexins biosynthesis; linoleate metabolites biosynthesis; poly-hydroxy fatty acids biosynthesis; pseudomonine biosynthesis; resolvin D biosynthesis
KEGG pathways: Arachidonic acid metabolism; Drug metabolism - cytochrome P450; Linoleic acid metabolism; Microbial metabolism in diverse environments; Polycyclic aromatic hydrocarbon degradation